Candidate Homo sapiens genes, from OCR of the figure and alias matching: THRB, THRA

Caption: Schematic representation of β-1,2-mannosyltransferase (Bmt)1–6 activities on Candida albicans cell-wall glycoconjugates. (A) β-1,2-oligomannosides (β-Mans), expressed at the nonreducing end of α-1,2-Mans from N-mannan, are biosynthesized by Bmt1 and Bmt3. The Bmt2, Bmt3, and Bmt4 sequentially add β-mannose on phosphomannose linked to α-1,2-Mans of N-mannan. (B) Phospholipomannan β-1,2-mannosylation involves Bmt5 and Bmt6, which transfer β-mannose on the inositol phosphate added to mannose-inositol-phosphoceramide. (C) This illustrates the detailed structure and biosynthetic pathway of the 2 O-mannopentamers: the mannopentaose previously described (top panel) [, ] and the mannopentaose partly biosynthesized by Bmt1 and Bmt3 as deduced from this study (bottom panel). The arrows indicate where the enzymes act and which β-mannose is added.
Paper: β-1,2-Mannosyltransferases 1 and 3 Participate in Yeast and Hyphae O- and N-Linked Mannosylation and Alter Candida albicans Fitness During Infection. Flavie Courjol, et al. Open Forum Infect Dis. 2015 Sep;2(3):ofv116. PMC4564806, F1
Pathway figure: Schematic representation of Beta-1,2-mannosyltransferase (Bmt)1–6 activities on Candida albicans cell-wall glycoconjugates
